Target: RPA2
Organism: Homo sapiens
Identifier: P15927
Protein name: Replication protein A 32 kDa subunit

Regulation collected from pathway and interaction resources:
- PRKDC (DNA-dependent protein kinase catalytic subunit) activates (majority of sources) or inhibits RPA2 [ACSN, BioGRID, DIP, HINT, HPRD, HPRD-phos, NetworKIN, PhosphoPoint, PhosphoSite, REACH, RLIMS-P, SIGNOR, Sparser, dbPTM, iPTMnet, phosphoELM; PMID 15703371, 16697054, 16731533, 19346677, 19473888, 19772495, 19808869, 19847258, 20691907, 21175350, 21300785, 21376743, 8760901, 8943020, 9295339, 10064605, 10713094, 16540648, 22977173, 18669648, 11731442, 14872059, 17570479, 9139719, 15060176, 17035231, 17928296, 19704001, 19843584, 20016603, 20154705, 21107010, 24332808, 24639502, 24830725, 25733714, 26166705, 26811421, 27999209, 28046023, 28506294, 29875999, 31527085, 32989256, 33357448, 33636182, 33826602, 34385259, 34819354, 18289945, 21731742, 22057367, 23319600, 23677613, 23684611, 24819595, 30030458, 21558276]
- ATR (Serine/threonine-protein kinase ATR) activates RPA2 [HPRD, PhosphoSite, REACH, RLIMS-P, SIGNOR, SPIKE, Sparser, Wang, iPTMnet, phosphoELM; PMID 18289945, 19843584, 20860841, 21664290, 21918226, 22977173, 23319600, 23684611, 24819595, 24906880, 24965470, 25070753, 25249630, 25520194, 26057167, 26212458, 26271993, 26474068, 27908669, 28666352, 29875999, 31582797, 32457376, 32580485, 33820915, 19440044]
- CDK1 (Cyclin-dependent kinase 1) activates RPA2 [ACSN, HINT, HPRD, HPRD-phos, PhosphoPoint, PhosphoSite, REACH, SIGNOR, SPIKE, dbPTM, iPTMnet, phosphoELM; PMID 15279786, 17102137, 17116885, 17296725, 17303408, 17582221, 17660363, 18590585, 19793801, 7575488, 10336450, 25113031, 20068231, 9295339, 1318195, 9139719, 19671522, 21664290, 26237679, 22977173, 20932174]
- ATM (Serine-protein kinase ATM) activates RPA2 [ACSN, DIP, HINT, HPRD, InnateDB, PhosphoPoint, PhosphoSite, REACH, RLIMS-P, SIGNOR, SPIKE, Sparser, iPTMnet, phosphoELM; PMID 11877377, 12607003, 15459660, 15964794, 16163361, 16731533, 17303408, 23847781, 9725899, 10713094, 22977173, 14872059, 9139719, 9295339, 20860841, 21918226, 29875999, 31225502]
- CDK2 (Cyclin-dependent kinase 2) acts on RPA2 [ACSN, NetworKIN, PhosphoSite, REACH, SPIKE, iPTMnet; PMID 15279786, 17102137, 17116885, 17296725, 17303408, 17582221, 17660363, 18590585, 19793801, 7575488, 17570479, 23548139, 20932174]
- XPA (DNA repair protein complementing XP-A cells) activates RPA2 [BioGRID, DIP, HINT, HPRD, HuRI, IntAct, Lit-BM-17, SPIKE, Wang; PMID 11081631, 19996105, 20670893, 20304803, 7565690, 7876167, 8972858, 9535929, 10982866, 12527904, 33961781, 7700386, 32296183]
- RFWD3 (E3 ubiquitin-protein ligase RFWD3) acts on RPA2 [BioGRID, HINT, IntAct, REACH; PMID 28691929, 21504906, 21558276, 28575658, 31582797]
- ACD (Adrenocortical dysplasia protein homolog) inhibits RPA2 [SIGNOR; PMID 18680434]
- E2F1 (Transcription factor E2F1) activates RPA2 [ACSN, SPIKE; PMID 11313881]
- PIAS1 (E3 SUMO-protein ligase PIAS1) activates RPA2 [SIGNOR; PMID 20016603]
- PIAS4 (E3 SUMO-protein ligase PIAS4) activates RPA2 [SIGNOR, iPTMnet; PMID 20016603]
- POT1 (Protection of telomeres protein 1) inhibits RPA2 [SIGNOR; PMID 18680434]
- PPP4C (Serine/threonine-protein phosphatase 4 catalytic subunit) acts on RPA2 [DEPOD; PMID 20154705]
- PPP4C+PPP4R2 complex activates RPA2 [SPIKE; PMID 20154705]
- PRPF19 (Pre-mRNA-processing factor 19) activates RPA2 [SIGNOR; PMID 24332808]
- RAD23B (Lysine-specific demethylase RAD23B) activates RPA2 [SIGNOR; PMID 24086043]
- Signalling regulators without a cited paper, each activates RPA2: BRCA1, CLK1, CSK, DDB2, ERCC2, ERCC3, ERCC5, GTF2H1, GTF2H2, GTF2H3, GTF2H4, LATS1, LCK, POLD1, POLD2, POLD3, POLD4, POLE, POLE2, PTK2B, RPS6KA3, TBK1 [Wang]; CDK4, CDK6, CDK7, MAP3K7, MAPK8, MAPK9, PRKCI, STK17A, WEE1 [PhosphoNetworks, Wang]
- Signalling regulators without a cited paper, each acts on RPA2: CDK5 [PhosphoSite, iPTMnet]; TRIM24 [PhosphoPoint]
- Signalling regulators without a cited paper, each inhibits RPA2: YWHAZ [Wang]
- E2F1 (Transcription factor E2F1) induces transcription of RPA2 [ExTRI, NTNU.Curated, TRRUST, DoRothEA confidence D; PMID 11313881]
- Phosphorylation at Ser4 by PRKDC [HPRD, KEA, PhosphoSite, REACH, RLIMS-P, Sparser, phosphoELM; PMID 9295339, 18289945, 22057367, 22977173, 23319600, 23677613, 23684611, 24819595, 30030458]; PIAS4 [SIGNOR; PMID 20016603]
- Phosphorylation at Ser8 by PRKDC [HPRD, KEA, PhosphoSite, REACH, RLIMS-P, Sparser, phosphoELM; PMID 9295339, 18289945, 21731742, 22057367, 22977173, 23684611, 24819595, 30030458]; PIAS4 [SIGNOR; PMID 20016603]
- Phosphorylation at Ser11 by PRKDC [HPRD, KEA, PhosphoSite, SIGNOR, phosphoELM; PMID 18669648, 9295339]
- Phosphorylation at Ser12 by PRKDC [HPRD, KEA, PhosphoSite, RLIMS-P, SIGNOR, Sparser, phosphoELM; PMID 9295339, 22977173]
- Phosphorylation at Ser13 by PRKDC [HPRD, KEA, PhosphoSite, SIGNOR, phosphoELM; PMID 18669648, 9295339]
- Phosphorylation at Thr21 by PRKDC [HPRD, KEA, PhosphoSite, RLIMS-P, SIGNOR, Sparser, dbPTM, phosphoELM; PMID 14872059, 9139719, 9295339, 15060176, 29875999, 21558276]; ATM [HPRD, KEA, PhosphoSite, REACH, SIGNOR, Sparser, phosphoELM; PMID 14872059, 9139719, 9295339, 29875999, 31225502]; ATR [HPRD, PhosphoSite, REACH, phosphoELM; PMID 24819595]
- Phosphorylation at Ser23 by CDK1 [HPRD, KEA, PhosphoSite, REACH, SIGNOR, phosphoELM; PMID 20068231, 9295339, 1318195, 22977173]; CDK2 [KEA, PhosphoSite, REACH; PMID 17570479, 23548139]; PRKDC [HPRD, PhosphoSite, phosphoELM]; ATM [HPRD, PhosphoSite, phosphoELM]; CDK5 [PhosphoSite]
- Phosphorylation at Ser29 by CDK1 [HPRD, KEA, PhosphoSite, REACH, SIGNOR, dbPTM, phosphoELM; PMID 20068231, 9295339, 9139719, 1318195, 22977173]; CDK2 [PhosphoSite, REACH; PMID 23548139]; PRKDC [HPRD, PhosphoSite, phosphoELM]; ATM [HPRD, PhosphoSite, phosphoELM]; CDK5 [PhosphoSite]
- Phosphorylation at Ser33 by ATR [HPRD, PhosphoSite, REACH, RLIMS-P, SIGNOR, Sparser, phosphoELM; PMID 18289945, 19843584, 20860841, 21664290, 22977173, 23319600, 23684611, 24819595, 24906880, 24965470, 25070753, 25249630, 25520194, 26057167, 26212458, 26474068, 27908669, 28666352, 29875999, 31582797, 32457376, 32580485, 33820915]; PRKDC [HPRD, KEA, PhosphoSite, REACH, RLIMS-P, SIGNOR, dbPTM, phosphoELM; PMID 17570479, 9139719, 9295339, 22977173, 23684611]; CDK1 [PhosphoSite]; CDK2 [PhosphoSite]; CDK5 [PhosphoSite]
- Phosphorylation at Ser52 by ATR [PhosphoSite]
- Phosphorylation at Ser72 by ATR [PhosphoSite]
- Phosphorylation at Ser174 by ATR [PhosphoSite]
- Binding partners, no direction known: ACP5 [HPRD, SPIKE; PMID 16169070]; ATG101 [SPIKE; PMID 20562859]; CCNO [DIP, HINT, HPRD, Lit-BM-17; PMID 10393198, 11081631]; CEP126 [HPRD, SPIKE; PMID 16169070, 17145710]; COPS6 [HPRD, SPIKE; PMID 16169070]; CRMP1 [HPRD, SPIKE; PMID 16169070]; EEF1A1 [HPRD, Lit-BM-17, SPIKE; PMID 16169070, 24332808]; GAPDH [HPRD, Lit-BM-17, SPIKE; PMID 16169070, 24332808, 16713569]; GOLM1 [HPRD, SPIKE; PMID 16169070]; HERPUD1 [HPRD, SPIKE; PMID 16169070, 16713569]; HUS1 [HPRD, Wang; PMID 15897895]; LRIF1 [HPRD, SPIKE; PMID 16169070]; MCM2 [HPRD, SPIKE; PMID 12614612, 16189514]; MED31 [HPRD, SPIKE; PMID 16169070]; MEN1 [DIP, HPRD, Lit-BM-17, SPIKE; PMID 12509449, 16189514, 16997566]; ORC2 [HPRD, SPIKE; PMID 12614612, 16189514]; PRIM2 [DIP, IntAct; PMID 20643958]; RAD1 [HPRD, Wang; PMID 15897895]; RAD52 [BioGRID, DIP, HINT, HPRD, Lit-BM-17; PMID 12139939, 11081631, 8702565, 24126761]; RAD9A [HPRD, Wang; PMID 15897895]; RB1CC1 [SPIKE; PMID 20562859]; RIF1 [HINT, Lit-BM-17, SPIKE; PMID 20711169, 16169070, 17145710]; RPA1 [DIP, HINT, HPRD, HuRI, IntAct, Lit-BM-17, SPIKE, Wang; PMID 10064605, 10336450, 12509449, 7760808, 7876167, 8663296, 8972858, 10856290, 11927569, 12527904, 15965237, 20811460, 24126761, 25499885, 26496610, 33961781, 34591612, 38658755, 12754299, 9461578, 32296183, 21504906, 2159011, 26186194, 26474068, 17145710]; RPA3 [BioGRID, DIP, HINT, HPRD, IntAct, Lit-BM-17, SPIKE, Wang; PMID 17976647, 8290566, 10064605, 10336450, 12509449, 7760808, 8157639, 8663296, 8972858, 10449415, 10856290, 10982866, 11927569, 15965237, 19338310, 33961781, 34591612, 38658755, 9461578, 11081631, 11173472, 24981860, 24126761, 26186194, 16189514]; RPLP1 [HPRD, SPIKE; PMID 16169070]; SERTAD3 [HPRD, IntAct, Lit-BM-17; PMID 10982866]; SMARCAL1 [BioGRID, HINT, IntAct, Lit-BM-17, SPIKE; PMID 24910198, 32528060, 24126761, 24332808, 19793862]; STAT3 [HINT, HPRD, Lit-BM-17, SPIKE; PMID 10875894, 16189514]; TIPIN [IntAct, Lit-BM-17, Wang; PMID 24910198, 24126761]; TLE1 [HPRD, SPIKE; PMID 16169070]
- Binding partners, no direction known: UNC119 [HPRD, SPIKE; PMID 16169070]; UNG [DIP, HINT, HPRD, IntAct, Lit-BM-17, SPIKE; PMID 9045683, 10393198, 10982866, 11081631, 24910198, 24332808, 10872450, 16189514]; UTP14A [HPRD, SPIKE; PMID 16169070]

Intercellular roles and location: intracellular